CENPE (centromere protein E, 312kDa)
Signalling relations curated in SPIKE. Organism: Homo sapiens.

- Member of: centromere-kinetochore (complex)
- Interacts with: SKA1 [PMID 17093495]